EC 2.7.11.22: cyclin-dependent kinase (BRENDA) (part 1 of 23)

Protein:
- eukaryota, Mammalia, Homo sapiens, Mus musculus, Saccharomyces cerevisiae, Caenorhabditis elegans, Canis lupus familiaris, Drosophila melanogaster, Rattus norvegicus, Sus scrofa, Xenopus laevis, Marthasterias glacialis, Gallus gallus, Oryza sativa, Bos taurus, Plasmodium falciparum, Danio rerio, Nicotiana tabacum, Saccharomyces cerevisiae YOC3388, Human betaherpesvirus 5, Arabidopsis thaliana, Asteroidea, Human gammaherpesvirus 8, Saccharomyces cerevisiae BY4741, Arabidopsis thaliana Col-0, Phaeodactylum tricornutum, Tetrahymena thermophila, Tetrahymena thermophila CU427, Trypanosoma brucei, Trypanosoma brucei Lister 427 [MacKintosh 1994, Hunter 1995, Kemp 1994, Johnson 1996, Adams Joseph 2003, Adams 2001, Bain 2003, Takahashi 2003, Hamdane 2003, Shelton 2004, Lambourne 2005, Zhu 2000, Bukczynska 2004, Li 2003a, Li 2004, Kesavapany 2004, Yang 2004, Andres 2004, Furet 2003, Zong 2005, D'Angiolella 2003, Li 2003b, Harwell 2004, Vax 2003, Woodard 2003]
- further papers [VanderWel 2005, Brana 2005, Lu 2005, Van Dross 2005, Rideout 2003, Davido 2003, Sanchez 2003, Pic-Taylor 2004, Narayanan 2005, Zhen 2004, Hahn 2005, Hisanaga 2003, Gompel 2004, Yamaguchi 2003, Fu 2004, Watanabe 2005, Lim 2005, Bartova 2005, Choi 2007, Li 2006, Gu 2007, Yang 2006, den Hollander 2006, Strock 2006, Bayart 2006]
- further papers [Sengupta 2006, Enders 2006, Ikui 2007, Avraham 2007, Sanchez 2006, Chen 2006, Larochelle 2007, Kino 2007, Kanungo 2007, Harashima 2007, Shu 2007, Moore 2007, Liu 2008, Fukasawa 2008, Cheung 2007, Chen 2008a, Meuer 2007, De Vivo 2007, Peng 2008, Taniguchi 2007, Saito 2007, Anne 2007, Paoletti 2008, Amin 2008, Cheung 2008]
- further papers [Hsiao 2008, Sanchez 2007, Kono 2008, Huang 2007, Marchetti 2007, Hume 2008, BRENDA reference 695204, Kanungo 2009, Lin 2009, Chen 2009, Leitch 2009, Ali 2009, Uchiyama 2010, Buck 2009, Jhou 2009, Bonvini 2009, Kim 2009, Mohapatra 2009, Chan 2010, Moss 2010, Hao 2009, Wang 2008b, Tan 2010, Mairet-Coello 2009, Ivanov 2008]
- further papers [Errico 2010, Aggarwal 2010, Leitch 2012, Flores 2010, Ngompaza-Diarra 2012, Moshe 2011, Cuomo 2011, Traquandi 2010, Hisanaga 2010, Rovnak 2012, Menoyo 2013, Hizli 2013, Gaamouche 2010, Abreu 2013, Wang 2012, Liberal 2012, Chen 2013, Huysman 2015, Harashima 2016, Albert 2014, Yan 2016, Vymetalova 2016, Fujino 2013, Petrone 2016, Monnerat 2013]
- African green monkey; Chlorocebus aethiops [Habran 2005]
- C57BL6/129SVJ and FVBN wild-type mice; Mus musculus [Pareek 2006]
- ICR mice; Mus musculus, Mus musculus ICR [Wei 2005]
- SpragueDawley rats; Rattus norvegicus [Pareek 2006]
- Wistar rats; Rattus norvegicus [Zhu 2005]
- cdk1, cdk2, cdk5, cdk7, and cdk9; Homo sapiens [Sanchez 2004]
- common squid; Doryteuthis pealeii [Kesavapany 2004]
- contains two type A CDKs; Zea mays [Gutierrez 2005]
- ecotype Columbia; Arabidopsis thaliana [Vanstraelen 2004]
- gene CDKB1,1; Arabidopsis thaliana [Boudolf 2004]
- isozymes CDKA;1, and CDKA;2; Physcomitrium patens, Physcomitrium patens Gransden-2004 [Ishikawa 2011]

References:
[MacKintosh 1994] MacKintosh, C.; MacKintosh, R.W. Inhibitors of protein kinases and phosphatases (1994), Trends Biochem. Sci., 19, 444-448.
[Hunter 1995] Hunter, T. Protein kinases and phosphatases: the yin and yang of protein phosphorylation and signaling (1995), Cell, 80, 225-236.
[Kemp 1994] Kemp, B.E.; Parker, M.W.; Hu, S.; Tiganis, T.; House, C. Substrate and pseudosubstrate interactions with protein kinases: determinants of specificity (1994), Trends Biochem. Sci., 19, 440-444.
[Johnson 1996] Johnson, L.N.; Noble, M.E.M.; Owen, D.J. Active and inactive protein kinases: structural basis for regulation (1996), Cell, 85, 149-158.
[Adams Joseph 2003] Adams Joseph, A. Activation loop phosphorylation and catalysis in protein kinases: is there functional evidence for the autoinhibitor model? (2003), Biochemistry, 42, 601-607.
[Adams 2001] Adams, J.A. Kinetic and catalytic mechanisms of protein kinases (2001), Chem. Rev., 101, 2271-2290.
[Bain 2003] Bain, J.; McLauchlan, H.; Elliott, M.; Cohen, P. The specificities of protein kinase inhibitors: an update (2003), Biochem. J., 371, 199-204.
[Takahashi 2003] Takahashi, S.; Saito, T.; Hisanaga, S.; Pant, H.C.; Kulkarni, A.B. Tau phosphorylation by cyclin-dependent kinase 5/p39 during brain development reduces its affinity for microtubules (2003), J. Biol. Chem., 278, 10506-10515.
[Hamdane 2003] Hamdane, M.; Sambo, A.V.; Delobel, P.; Begard, S.; Violleau, A.; Delacourte, A.; Bertrand, P.; Benavides, J.; Buee, L. Mitotic-like tau phosphorylation by p25-Cdk5 kinase complex (2003), J. Biol. Chem., 278, 34026-34034.
[Shelton 2004] Shelton, S.B.; Krishnamurthy, P.; Johnson, G.V. Effects of cyclin-dependent kinase-5 activity on apoptosis and tau phosphorylation in immortalized mouse brain cortical cells (2004), J. Neurosci. Res., 76, 110-120.
[Lambourne 2005] Lambourne, S.L.; Sellers, L.A.; Bush, T.G.; Choudhury, S.K.; Emson, P.C.; Suh, Y.H.; Wilkinson, L.S. Increased tau phosphorylation on mitogen-activated protein kinase consensus sites and cognitive decline in transgenic models for Alzheimer's disease and FTDP-17: evidence for distinct molecular processes underlying tau abnormalities (2005), Mol. Cell. Biol., 25, 278-293.
[Zhu 2000] Zhu, H.; Klemic, J.F.; Chang, S.; Bertone, P.; Casamayor, A.; Klemic, K.G.; Smith, D.; Gerstein, M.; Reed, M.A.; Snyder, M. Analysis of yeast protein kinases using protein chips (2000), Nat. Genet., 26, 283-289.
[Bukczynska 2004] Bukczynska, P.; Klingler-Hoffmann, M.; Mitchelhill, K.I.; Lam, M.H.C.; Ciccomancini, M.; Tonks, N.K.; Sarcevic, B.; Kemp, B.E.; Tiganis, T. The T-cell protein tyrosine phosphatase is phosphorylated on Ser-304 by cyclin-dependent protein kinases in mitosis (2004), Biochem. J., 380, 939-949.
[Li 2003a] Li, J.; Joo, S.H.; Tsai, M.D. An NF-kappaB-specific inhibitor, IkappaBalpha, binds to and inhibits cyclin-dependent kinase 4 (2003), Biochemistry, 42, 13476-13483.
[Li 2004] Li, J.; Melvin, W.S.; Tsai, M.D.; Muscarella, P. The nuclear protein p34SEI-1 regulates the kinase activity of cyclin-dependent kinase 4 in a concentration-dependent manner (2004), Biochemistry, 43, 4394-4399.
[Kesavapany 2004] Kesavapany, S.; Li, B.S.; Amin, N.; Zheng, Y.L.; Grant, P.; Pant, H.C. Neuronal cyclin-dependent kinase 5: role in nervous system function and its specific inhibition by the Cdk5 inhibitory peptide (2004), Biochim. Biophys. Acta, 1697, 143-153.
[Yang 2004] Yang, L.; MacLellan, W.R.; Han, Z.; Weiss, J.N.; Qu, Z. Multisite phosphorylation and network dynamics of cyclin-dependent kinase signaling in the eukaryotic cell cycle (2004), Biophys. J., 86, 3432-3443.
[Andres 2004] Andres, V. Control of vascular cell proliferation and migration by cyclin-dependent kinase signalling: new perspectives and therapeutic potential (2004), Cardiovasc. Res., 63, 11-21.
[Furet 2003] Furet, P. X-ray crystallographic studies of CDK2, a basis for cyclin-dependent kinase inhibitor design in anti-cancer drug research (2003), Curr. Med. Chem. Anticancer Agents, 3, 15-23.
[Zong 2005] Zong, H.; Li, Z.; Liu, L.; Hong, Y.; Yun, X.; Jiang, J.; Chi, Y.; Wang, H.; Shen, X.; Hu, Y.; Niu, Z.; Gu, J. Cyclin-dependent kinase 11(p58) interacts with HBO1 and enhances its histone acetyltransferase activity (2005), FEBS Lett., 579, 3579-3588.
[D'Angiolella 2003] D'Angiolella, V.; Mari, C.; Nocera, D.; Rametti, L.; Grieco, D. The spindle checkpoint requires cyclin-dependent kinase activity (2003), Genes Dev., 17, 2520-2525.
[Li 2003b] Li, B.S.; Ma, W.; Jaffe, H.; Zheng, Y.; Takahashi, S.; Zhang, L.; Kulkarni, A.B.; Pant, H.C. Cyclin-dependent kinase-5 is involved in neuregulin-dependent activation of phosphatidylinositol 3-kinase and Akt activity mediating neuronal survival (2003), J. Biol. Chem., 278, 35702-35709.
[Harwell 2004] Harwell, R.M.; Mull, B.B.; Porter, D.C.; Keyomarsi, K. Activation of cyclin-dependent kinase 2 by full length and low molecular weight forms of cyclin E in breast cancer cells (2004), J. Biol. Chem., 279, 12695-12705.
[Habran 2005] Habran, L.; Bontems, S.; Di Valentin, E.; Sadzot-Delvaux, C.; Piette, J. Varicella-Zoster Virus IE63 Protein Phosphorylation by Roscovitine-sensitive Cyclin-dependent Kinases Modulates Its Cellular Localization and Activity (2005), J. Biol. Chem., 280, 29135-29143.
[Vax 2003] Vax, V.V.; Bibi, R.; Diaz-Cano, S.; Gueorguiev, M.; Kola, B.; Borboli, N.; Bressac-de Paillerets, B.; Walker, G.J.; Dedov, II; Grossman, A.B.; Korbonits, M. Activating point mutations in cyclin-dependent kinase 4 are not seen in sporadic pituitary adenomas, insulinomas or Leydig cell tumours (2003), J. Endocrinol., 178, 301-310.
[Woodard 2003] Woodard, C.L.; Li, Z.; Kathcart, A.K.; Terrell, J.; Gerena, L.; Lopez-Sanchez, M.; Kyle, D.E.; Bhattacharjee, A.K.; Nichols, D.A.; Ellis, W.; Prigge, S.T.; Geyer, J.A.; Waters, N.C. Oxindole-based compounds are selective inhibitors of Plasmodium falciparum cyclin dependent protein kinases (2003), J. Med. Chem., 46, 3877-3882.
[VanderWel 2005] VanderWel, S.N.; Harvey, P.J.; McNamara, D.J.; Repine, J.T.; Keller, P.R.; Quin, J.3rd.; Booth, R.J.; Elliott, W.L.; Dobrusin, E.M.; Fry, D.W.; Toogood, P.L. Pyrido[2,3-d]pyrimidin-7-ones as specific inhibitors of cyclin-dependent kinase 4 (2005), J. Med. Chem., 48, 2371-2387.
[Brana 2005] Brana, M.F.; Cacho, M.; Garcia, M.L.; Mayoral, E.P.; Lopez, B.; de Pascual-Teresa, B.; Ramos, A.; Acero, N.; Llinares, F.; Munoz-Mingarro, D.; Lozach, O.; Meijer, L. Pyrazolo[3,4-c]pyridazines as novel and selective inhibitors of cyclin-dependent kinases (2005), J. Med. Chem., 48, 6843-6854.
[Lu 2005] Lu, H.; Chang, D.J.; Baratte, B.; Meijer, L.; Schulze-Gahmen, U. Crystal structure of a human cyclin-dependent kinase 6 complex with a flavonol inhibitor, fisetin (2005), J. Med. Chem., 48, 737-743.
[Van Dross 2005] Van Dross, R.; Yao, S.; Asad, S.; Westlake, G.; Mays, D.J.; Barquero, L.; Duell, S.; Pietenpol, J.A.; Browning, P.J. Constitutively active K-cyclin/cdk6 kinase in Kaposi sarcoma-associated herpesvirus-infected cells (2005), J. Natl. Cancer Inst., 97, 656-666.
[Wei 2005] Wei, F.Y.; Tomizawa, K.; Ohshima, T.; Asada, A.; Saito, T.; Nguyen, C.; Bibb, J.A.; Ishiguro, K.; Kulkarni, A.B.; Pant, H.C.; Mikoshiba, K.; Matsui, H.; Hisanaga, S. Control of cyclin-dependent kinase 5 (Cdk5) activity by glutamatergic regulation of p35 stability (2005), J. Neurochem., 93, 502-512.
[Zhu 2005] Zhu, Y.S.; Saito, T.; Asada, A.; Maekawa, S.; Hisanaga, S. Activation of latent cyclin-dependent kinase 5 (Cdk5)-p35 complexes by membrane dissociation (2005), J. Neurochem., 94, 1535-1545.
[Rideout 2003] Rideout, H.J.; Wang, Q.; Park, D.S.; Stefanis, L. Cyclin-dependent kinase activity is required for apoptotic death but not inclusion formation in cortical neurons after proteasomal inhibition (2003), J. Neurosci., 23, 1237-1245.
[Davido 2003] Davido, D.J.; Von Zagorski, W.F.; Maul, G.G.; Schaffer, P.A. The differential requirement for cyclin-dependent kinase activities distinguishes two functions of herpes simplex virus type 1 ICP0 (2003), J. Virol., 77, 12603-12616.
[Sanchez 2003] Sanchez, V.; McElroy, A.K.; Spector, D.H. Mechanisms governing maintenance of Cdk1/cyclin B1 kinase activity in cells infected with human cytomegalovirus (2003), J. Virol., 77, 13214-13224.
[Sanchez 2004] Sanchez, V.; McElroy, A.K.; Yen, J.; Tamrakar, S.; Clark, C.L.; Schwartz, R.A.; Spector, D.H. Cyclin-dependent kinase activity is required at early times for accurate processing and accumulation of the human cytomegalovirus UL122-123 and UL37 immediate-early transcripts and at later times for virus production (2004), J. Virol., 78, 11219-11232.
[Pic-Taylor 2004] Pic-Taylor, A.; Darieva, Z.; Morgan, B.A.; Sharrocks, A.D. Regulation of cell cycle-specific gene expression through cyclin-dependent kinase-mediated phosphorylation of the forkhead transcription factor Fkh2p (2004), Mol. Cell. Biol., 24, 10036-10046.
[Narayanan 2005] Narayanan, R.; Adigun, A.A.; Edwards, D.P.; Weigel, N.L. Cyclin-dependent kinase activity is required for progesterone receptor function: novel role for cyclin A/Cdk2 as a progesterone receptor coactivator (2005), Mol. Cell. Biol., 25, 264-277.
[Zhen 2004] Zhen, X.; Goswami, S.; Abdali, S.A.; Gil, M.; Bakshi, K.; Friedman, E. Regulation of cyclin-dependent kinase 5 and calcium/calmodulin-dependent protein kinase II by phosphatidylinositol-linked dopamine receptor in rat brain (2004), Mol. Pharmacol., 66, 1500-1507.
[Hahn 2005] Hahn, C.M.; Kleinholz, H.; Koester, M.P.; Grieser, S.; Thelen, K.; Pollerberg, G.E. Role of cyclin-dependent kinase 5 and its activator P35 in local axon and growth cone stabilization (2005), Neuroscience, 134, 449-465.
[Hisanaga 2003] Hisanaga, S.; Saito, T. The regulation of cyclin-dependent kinase 5 activity through the metabolism of p35 or p39 Cdk5 activator (2003), Neurosignals, 12, 221-229.
[Gompel 2004] Gompel, M.; Soulie, C.; Ceballos-Picot, I.; Meijer, L. Expression and activity of cyclin-dependent kinases and glycogen synthase kinase-3 during NT2 neuronal differentiation (2004), Neurosignals, 13, 134-143.
[Boudolf 2004] Boudolf, V.; Vlieghe, K.; Beemster, G.T.; Magyar, Z.; Torres Acosta, J.A.; Maes, S.; Van Der Schueren, E.; Inze, D.; De Veylder, L. The plant-specific cyclin-dependent kinase CDKB1;1 and transcription factor E2Fa-DPa control the balance of mitotically dividing and endoreduplicating cells in Arabidopsis (2004), Plant Cell, 16, 2683-2692.
[Gutierrez 2005] Gutierrez, R.; Quiroz-Figueroa, F.; Vazquez-Ramos, J.M. Maize cyclin D2 expression, associated kinase activity, and effect of phytohormones during germination (2005), Plant Cell Physiol., 46, 166-173.
[Vanstraelen 2004] Vanstraelen, M.; Torres Acosta, J.A.; De Veylder, L.; Inze, D.; Geelen, D. A plant-specific subclass of C-terminal kinesins contains a conserved a-type cyclin-dependent kinase site implicated in folding and dimerization (2004), Plant Physiol., 135, 1417-1429.
[Yamaguchi 2003] Yamaguchi, M.; Kato, H.; Yoshida, S.; Yamamura, S.; Uchimiya, H.; Umeda, M. Control of in vitro organogenesis by cyclin-dependent kinase activities in plants (2003), Proc. Natl. Acad. Sci. USA, 100, 8019-8023.
[Fu 2004] Fu, A.K.; Fu, W.Y.; Ng, A.K.; Chien, W.W.; Ng, Y.P.; Wang, J.H.; Ip, N.Y. Cyclin-dependent kinase 5 phosphorylates signal transducer and activator of transcription 3 and regulates its transcriptional activity (2004), Proc. Natl. Acad. Sci. USA, 101, 6728-6733.
[Watanabe 2005] Watanabe, N.; Arai, H.; Iwasaki, J.i.; Shiina, M.; Ogata, K.; Hunter, T.; Osada, H. Cyclin-dependent kinase (CDK) phosphorylation destabilizes somatic wee1 via multiple pathways (2005), Proc. Natl. Acad. Sci. USA, 102, 11663-11668.
[Lim 2005] Lim, J.T.; Mansukhani, M.; Weinstein, I.B. Cyclin-dependent kinase 6 associates with the androgen receptor and enhances its transcriptional activity in prostate cancer cells (2005), Proc. Natl. Acad. Sci. USA, 102, 5156-5161.
[Bartova 2005] Bartova, I.; Otyepka, M.; Kriz, Z.; Koca, J. The mechanism of inhibition of the cyclin-dependent kinase-2 as revealed by the molecular dynamics study on the complex CDK2 with the peptide substrate HHASPRK (2005), Protein Sci., 14, 445-451.
[Choi 2007] Choi, J.S.; Shin, S.; Jin, Y.H.; Yim, H.; Koo, K.T.; Chun, K.H.; Oh, Y.T.; Lee, W.H.; Lee, S.K. Cyclin-dependent protein kinase 2 activity is required for mitochondrial translocation of Bax and disruption of mitochondrial transmembrane potential during etoposide-induced apoptosis (2007), Apoptosis, 12, 1229-1241.
[Li 2006] Li, T.; Hawkes, C.; Qureshi, H.Y.; Kar, S.; Paudel, H.K. Cyclin-dependent protein kinase 5 primes microtubule-associated protein tau site-specifically for glycogen synthase kinase 3beta (2006), Biochemistry, 45, 3134-3145.
[Gu 2007] Gu, J.; Bourne, P.E. Identifying allosteric fluctuation transitions between different protein conformational states as applied to cyclin dependent kinase 2 (2007), BMC Bioinformatics, 8, 45.
[Yang 2006] Yang, H.S.; Hinds, P.W. Phosphorylation of ezrin by cyclin-dependent kinase 5 induces the release of Rho GDP dissociation inhibitor to inhibit Rac1 activity in senescent cells (2006), Cancer Res., 66, 2708-2715.
[den Hollander 2006] den Hollander, P.; Kumar, R. Dynein light chain 1 contributes to cell cycle progression by increasing cyclin-dependent kinase 2 activity in estrogen-stimulated cells (2006), Cancer Res., 66, 5941-5949.
[Strock 2006] Strock, C.J.; Park, J.I.; Nakakura, E.K.; Bova, G.S.; Isaacs, J.T.; Ball, D.W.; Nelkin, B.D. Cyclin-dependent kinase 5 activity controls cell motility and metastatic potential of prostate cancer cells (2006), Cancer Res., 66, 7509-7515.
[Bayart 2006] Bayart, E.; Dutertre, S.; Jaulin, C.; Guo, R.B.; Xi, X.G.; Amor-Gueret, M. The Bloom syndrome helicase is a substrate of the mitotic Cdc2 kinase (2006), Cell Cycle, 5, 1681-1686.
[Sengupta 2006] Sengupta, A.; Novak, M.; Grundke-Iqbal, I.; Iqbal, K. Regulation of phosphorylation of tau by cyclin-dependent kinase 5 and glycogen synthase kinase-3 at substrate level (2006), FEBS Lett., 580, 5925-5933.
[Enders 2006] Enders, G.H.; Maude, S.L. Traffic safety for the cell: influence of cyclin-dependent kinase activity on genomic stability (2006), Gene, 371, 1-6.
[Ikui 2007] Ikui, A.E.; Archambault, V.; Drapkin, B.J.; Campbell, V.; Cross, F.R. Cyclin and cyclin-dependent kinase substrate requirements for preventing rereplication reveal the need for concomitant activation and inhibition (2007), Genetics, 175, 1011-1022.
[Avraham 2007] Avraham, E.; Rott, R.; Liani, E.; Szargel, R.; Engelender, S. Phosphorylation of Parkin by the cyclin-dependent kinase 5 at the linker region modulates its ubiquitin-ligase activity and aggregation (2007), J. Biol. Chem., 282, 12842-12850.
[Sanchez 2006] Sanchez, V.; Spector, D.H. Cyclin-dependent kinase activity is required for efficient expression and posttranslational modification of human cytomegalovirus proteins and for production of extracellular particles (2006), J. Virol., 80, 5886-5896.
[Chen 2006] Chen, Y.; Jirage, D.; Caridha, D.; Kathcart, A.K.; Cortes, E.A.; Dennull, R.A.; Geyer, J.A.; Prigge, S.T.; Waters, N.C. Identification of an effector protein and gain-of-function mutants that activate Pfmrk, a malarial cyclin-dependent protein kinase (2006), Mol. Biochem. Parasitol., 149, 48-57.
[Larochelle 2007] Larochelle, S.; Merrick, K.A.; Terret, M.E.; Wohlbold, L.; Barboza, N.M.; Zhang, C.; Shokat, K.M.; Jallepalli, P.V.; Fisher, R.P. Requirements for Cdk7 in the assembly of Cdk1/cyclin B and activation of Cdk2 revealed by chemical genetics in human cells (2007), Mol. Cell, 25, 839-850.
[Kino 2007] Kino, T.; Ichijo, T.; Amin, N.D.; Kesavapany, S.; Wang, Y.; Kim, N.; Rao, S.; Player, A.; Zheng, Y.L.; Garabedian, M.J.; Kawasaki, E.; Pant, H.C.; Chrousos, G.P. Cyclin-dependent kinase 5 differentially regulates the transcriptional activity of the glucocorticoid receptor through phosphorylation: clinical implications for the nervous system response to glucocorticoids and stress (2007), Mol. Endocrinol., 21, 1552-1568.
[Kanungo 2007] Kanungo, J.; Li, B.S.; Goswami, M.; Zheng, Y.L.; Ramchandran, R.; Pant, H.C. Cloning and characterization of zebrafish (Danio rerio) cyclin-dependent kinase 5 (2007), Neurosci. Lett., 412, 233-238.
[Harashima 2007] Harashima, H.; Shinmyo, A.; Sekine, M. Phosphorylation of threonine 161 in plant cyclin-dependent kinase A is required for cell division by activation of its associated kinase (2007), Plant J., 52, 435-448.
[Pareek 2006] Pareek, T.K.; Keller, J.; Kesavapany, S.; Pant, H.C.; Iadarola, M.J.; Brady, R.O.; Kulkarni, A.B. Cyclin-dependent kinase 5 activity regulates pain signaling (2006), Proc. Natl. Acad. Sci. USA, 103, 791-796.
[Shu 2007] Shu, F.; Lv, S.; Qin, Y.; Ma, X.; Wang, X.; Peng, X.; Luo, Y.; Xu, B.E.; Sun, X.; Wu, J. Functional characterization of human PFTK1 as a cyclin-dependent kinase (2007), Proc. Natl. Acad. Sci. USA, 104, 9248-9253.
[Moore 2007] Moore, N.L.; Narayanan, R.; Weigel, N.L. Cyclin dependent kinase 2 and the regulation of human progesterone receptor activity (2007), Steroids, 72, 202-209.
[Liu 2008] Liu, M.; Choi, S.; Cuny, G.D.; Ding, K.; Dobson, B.C.; Glicksman, M.A.; Auerbach, K.; Stein, R.L. Kinetic studies of Cdk5/p25 kinase: phosphorylation of tau and complex inhibition by two prototype inhibitors (2008), Biochemistry, 47, 8367-8377.
[Fukasawa 2008] Fukasawa, K. P53, cyclin-dependent kinase and abnormal amplification of centrosomes (2008), Biochim. Biophys. Acta, 1786, 15-23.
[Cheung 2007] Cheung, Z.H.; Ip, N.Y. The roles of cyclin-dependent kinase 5 in dendrite and synapse development (2007), Biotechnol. J., 2, 949-957.
[Chen 2008a] Chen, X.; Huang, T.; Zhang, J.; Song, J.; Chen, L.; Zhu, Y. Involvement of calpain and p25 of CDK5 pathway in ginsenoside Rb1s attenuation of beta-amyloid peptide25-35-induced tau hyperphosphorylation in cortical neurons (2008), Brain Res., 1200, 99-106.
[Meuer 2007] Meuer, K.; Suppanz, I.E.; Lingor, P.; Planchamp, V.; Goericke, B.; Fichtner, L.; Braus, G.H.; Dietz, G.P.; Jakobs, S.; Baehr, M.; Weishaupt, J.H. Cyclin-dependent kinase 5 is an upstream regulator of mitochondrial fission during neuronal apoptosis (2007), Cell Death Differ., 14, 651-661.
[De Vivo 2007] De Vivo, M.; Cavalli, A.; Carloni, P.; Recanatini, M. Computational study of the phosphoryl transfer catalyzed by a cyclin-dependent kinase (2007), Chemistry, 13, 8437-8444.
[Peng 2008] Peng, Y.; Weisman, L.S. The cyclin-dependent kinase Cdk1 directly regulates vacuole inheritance (2008), Dev. Cell, 15, 478-485.
[Taniguchi 2007] Taniguchi, M.; Taoka, M.; Itakura, M.; Asada, A.; Saito, T.; Kinoshita, M.; Takahashi, M.; Isobe, T.; Hisanaga, S. Phosphorylation of adult type Sept5 (CDCrel-1) by cyclin-dependent kinase 5 inhibits interaction with syntaxin-1 (2007), J. Biol. Chem., 282, 7869-7876.
[Saito 2007] Saito, T.; Konno, T.; Hosokawa, T.; Asada, A.; Ishiguro, K.; Hisanaga, S. p25/cyclin-dependent kinase 5 promotes the progression of cell death in nucleus of endoplasmic reticulum-stressed neurons (2007), J. Neurochem., 102, 133-140.
[Anne 2007] Anne, S.L.; Saudou, F.; Humbert, S. Phosphorylation of huntingtin by cyclin-dependent kinase 5 is induced by DNA damage and regulates wild-type and mutant huntingtin toxicity in neurons (2007), J. Neurosci., 27, 7318-7328.
[Paoletti 2008] Paoletti, P.; Vila, I.; Rife, M.; Lizcano, J.M.; Alberch, J.; Gines, S. Dopaminergic and glutamatergic signaling crosstalk in Huntingtons disease neurodegeneration: the role of p25/cyclin-dependent kinase 5 (2008), J. Neurosci., 28, 10090-10101.
[Amin 2008] Amin, N.D.; Zheng, Y.L.; Kesavapany, S.; Kanungo, J.; Guszczynski, T.; Sihag, R.K.; Rudrabhatla, P.; Albers, W.; Grant, P.; Pant, H.C. Cyclin-dependent kinase 5 phosphorylation of human septin SEPT5 (hCDCrel-1) modulates exocytosis (2008), J. Neurosci., 28, 3631-3643.
[Cheung 2008] Cheung, Z.H.; Gong, K.; Ip, N.Y. Cyclin-dependent kinase 5 supports neuronal survival through phosphorylation of Bcl-2 (2008), J. Neurosci., 28, 4872-4877.
[Hsiao 2008] Hsiao, Y.H.; Chen, P.S.; Yeh, S.H.; Lin, C.H.; Gean, P.W. N-acetylcysteine prevents beta-amyloid toxicity by a stimulatory effect on p35/cyclin-dependent kinase 5 activity in cultured cortical neurons (2008), J. Neurosci. Res., 86, 2685-2695.
[Sanchez 2007] Sanchez, V.; Mahr, J.A.; Orazio, N.I.; Spector, D.H. Nuclear export of the human cytomegalovirus tegument protein pp65 requires cyclin-dependent kinase activity and the Crm1 exporter (2007), J. Virol., 81, 11730-11736.
[Kono 2008] Kono, K.; Nogami, S.; Abe, M.; Nishizawa, M.; Morishita, S.; Pellman, D.; Ohya, Y. G1/S cyclin-dependent kinase regulates small GTPase Rho1p through phosphorylation of RhoGEF Tus1p in Saccharomyces cerevisiae (2008), Mol. Biol. Cell, 19, 1763-1771.
[Huang 2007] Huang, D.; Friesen, H.; Andrews, B. Pho85, a multifunctional cyclin-dependent protein kinase in budding yeast (2007), Mol. Microbiol., 66, 303-314.
[Marchetti 2007] Marchetti, F.; Sayle, K.L.; Bentley, J.; Clegg, W.; Curtin, N.J.; Endicott, J.A.; Golding, B.T.; Griffin, R.J.; Haggerty, K.; Harrington, R.W.; Mesguiche, V.; Newell, D.R.; Noble, M.E.; Parsons, R.J.; Pratt, D.J.; Wang, L.Z.; Hardcastle, I.R. Structure-based design of 2-arylamino-4-cyclohexylmethoxy-5-nitroso-6-aminopyrimidine inhibitors of cyclin-dependent kinase 2 (2007), Org. Biomol. Chem., 5, 1577-1585.
[Hume 2008] Hume, A.J.; Finkel, J.S.; Kamil, J.P.; Coen, D.M.; Culbertson, M.R.; Kalejta, R.F. Phosphorylation of retinoblastoma protein by viral protein with cyclin-dependent kinase function (2008), Science, 320, 797-799.
[BRENDA reference 695204] BRENDA reference 695204 
[Kanungo 2009] Kanungo, J.; Zheng, Y.L.; Amin, N.D.; Kaur, S.; Ramchandran, R.; Pant, H.C. Specific inhibition of cyclin-dependent kinase 5 activity induces motor neuron development in vivo (2009), Biochem. Biophys. Res. Commun., 386, 263-267.
[Lin 2009] Lin, H.; Hu, G.X.; Dong, L.; Dong, Q.; Mukai, M.; Chen, B.B.; Holsberger, D.R.; Sottas, C.M.; Cooke, P.S.; Lian, Q.Q.; Li, X.K.; Ge, R.S. Increased proliferation but decreased steroidogenic capacity in Leydig cells from mice lacking cyclin-dependent kinase inhibitor 1B (2009), Biol. Reprod., 80, 1232-1238.
[Chen 2009] Chen, R.; Wierda, W.G.; Chubb, S.; Hawtin, R.E.; Fox, J.A.; Keating, M.J.; Gandhi, V.; Plunkett, W. Mechanism of action of SNS-032, a novel cyclin-dependent kinase inhibitor, in chronic lymphocytic leukemia (2009), Blood, 113, 4637-4645.
[Leitch 2009] Leitch, A.E.; Haslett, C.; Rossi, A.G. Cyclin-dependent kinase inhibitor drugs as potential novel anti-inflammatory and pro-resolution agents (2009), Br. J. Pharmacol., 158, 1004-1016.
[Ali 2009] Ali, S.; Heathcote, D.A.; Kroll, S.H.; Jogalekar, A.S.; Scheiper, B.; Patel, H.; Brackow, J.; Siwicka, A.; Fuchter, M.J.; Periyasamy, M.; Tolhurst, R.S.; Kanneganti, S.K.; Snyder, J.P.; Liotta, D.C.; Aboagye, E.O.; Barrett, A.G.; Coombes, R.C. The development of a selective cyclin-dependent kinase inhibitor that shows antitumor activity (2009), Cancer Res., 69, 6208-6215.
[Uchiyama 2010] Uchiyama, H.; Sowa, Y.; Wakada, M.; Yogosawa, M.; Nakanishi, R.; Horinaka, M.; Shimazaki, C.; Taniwaki, M.; Sakai, T. Cyclin-dependent kinase inhibitor SU9516 enhances sensitivity to methotrexate in human T-cell leukemia Jurkat cells (2010), Cancer Sci., 101, 728-734.
[Buck 2009] Buck, S.H.; Chiu, D.; Saito, R.M. The cyclin-dependent kinase inhibitors, cki-1 and cki-2, act in overlapping but distinct pathways to control cell cycle quiescence during C. elegans development (2009), Cell Cycle, 8, 2613-2620.
[Jhou 2009] Jhou, R.S.; Sun, K.H.; Sun, G.H.; Wang, H.H.; Chang, C.I.; Huang, H.C.; Lu, S.Y.; Tang, S.J. Inhibition of cyclin-dependent kinases by olomoucine and roscovitine reduces lipopolysaccharide-induced inflammatory responses via down-regulation of nuclear factor kappaB (2009), Cell Prolif., 42, 141-149.
[Bonvini 2009] Bonvini, P.; Zorzi, E.; Mussolin, L.; Monaco, G.; Pigazzi, M.; Basso, G.; Rosolen, A. The effect of the cyclin-dependent kinase inhibitor flavopiridol on anaplastic large cell lymphoma cells and relationship with NPM-ALK kinase expression and activity (2009), Haematologica, 94, 944-955.
[Kim 2009] Kim, H.S.; Lee, W.J.; Lee, S.W.; Chae, H.W.; Kim, D.H.; Oh, Y. Insulin-like growth factor binding protein-3 induces G1 cell cycle arrest with inhibition of cyclin-dependent kinase 2 and 4 in MCF-7 human breast cancer C´cells (2009), Horm. Metab. Res., 42, 165-172.
[Mohapatra 2009] Mohapatra, S.; Chu, B.; Zhao, X.; Djeu, J.; Cheng, J.Q.; Pledger, W.J. Apoptosis of metastatic prostate cancer cells by a combination of cyclin-dependent kinase and AKT inhibitors (2009), Int. J. Biochem. Cell Biol., 41, 595-602.
[Chan 2010] Chan, K.C.; Ho, H.H.; Peng, C.H.; Lan, K.P.; Lin, M.C.; Chen, H.M.; Wang, C.J. Polyphenol-rich extract from mulberry leaf inhibits vascular smooth muscle cell proliferation involving upregulation of p53 and inhibition of cyclin-dependent kinase (2010), J. Agric. Food Chem., 58, 2536-2542.
[Moss 2010] Moss, S.C.; Lightell, D.J.; Marx, S.O.; Marks, A.R.; Woods, T.C. Rapamycin regulates endothelial cell migration through regulation of the cyclin-dependent kinase inhibitor, p27Kip1 (2010), J. Biol. Chem., 285, 11991-11997.
[Hao 2009] Hao, Y.; Pan, D.; Zhang, M.; Xu, J.; Li, L.; Wei, J.; Wang, X. The neuroprotective effects of cyclin-dependent kinase-5 inhibition in mice with Niemann-Pick disease type C (2009), J. Huazhong Univ. Sci. Technol. Med. Sci., 29, 324-329.
[Wang 2008b] Wang, H.; Zhou, Y.; Bird, D.A.; Fowke, L.C. Functions, regulation and cellular localization of plant cyclin-dependent kinase inhibitors (2008), J. Microsc., 231, 234-246.
[Tan 2010] Tan, V.B.; Zhang, B.; Lim, K.M.; Tay, T.E. Explaining the inhibition of cyclin-dependent kinase 5 by peptides derived from p25 with molecular dynamics simulations and MM-PBSA (2010), J. Mol. Model., 16, 1-8.
[Mairet-Coello 2009] Mairet-Coello, G.; Tury, A.; DiCicco-Bloom, E. Insulin-like growth factor-1 promotes G1/S cell cycle progression through bidirectional regulation of cyclins and cyclin-dependent kinase inhibitors via the phosphatidylinositol 3-kinase/Akt pathway in developing rat cerebral cortex (2009), J. Neurosci., 29, 775-788.
[Ivanov 2008] Ivanov, A.; Tyzio, R.; Zilberter, Y.; Ben-Ari, Y. (R)-roscovitine, a cyclin-dependent kinase inhibitor, enhances tonic GABA inhibition in rat hippocampus (2008), Neuroscience, 156, 277-288.
[Errico 2010] Errico, A.; Deshmukh, K.; Tanaka, Y.; Pozniakovsky, A.; Hunt, T. Identification of substrates for cyclin dependent kinases (2010), Adv. Enzyme Regul., 50, 375-399.
[Aggarwal 2010] Aggarwal, P.; Vaites, L.P.; Kim, J.K.; Mellert, H.; Gurung, B.; Nakagawa, H.; Herlyn, M.; Hua, X.; Rustgi, A.K.; McMahon, S.B.; Diehl, J.A. Nuclear cyclin D1/CDK4 kinase regulates CUL4 expression and triggers neoplastic growth via activation of the PRMT5 methyltransferase (2010), Cancer Cell, 18, 329-340.
[Leitch 2012] Leitch, A.E.; Lucas, C.D.; Marwick, J.A.; Duffin, R.; Haslett, C.; Rossi, A.G. Cyclin-dependent kinases 7 and 9 specifically regulate neutrophil transcription and their inhibition drives apoptosis to promote resolution of inflammation (2012), Cell Death Differ., 19, 1950-1961.
[Flores 2010] Flores, O.; Wang, Z.; Knudsen, K.E.; Burnstein, K.L. Nuclear targeting of cyclin-dependent kinase 2 reveals essential roles of cyclin-dependent kinase 2 localization and cyclin E in vitamin D-mediated growth inhibition (2010), Endocrinology, 151, 896-908.
[Ngompaza-Diarra 2012] Ngompaza-Diarra, J.; Bettayeb, K.; Gresh, N.; Meijer, L.; Oumata, N. Synthesis and biological evaluation of selective and potent cyclin-dependent kinase inhibitors (2012), Eur. J. Med. Chem., 56, 210-216.
[Moshe 2011] Moshe, Y.; Bar-On, O.; Ganoth, D.; Hershko, A. Regulation of the action of early mitotic inhibitor 1 on the anaphase-promoting complex/cyclosome by cyclin-dependent kinases (2011), J. Biol. Chem., 286, 16647-16657.
[Cuomo 2011] Cuomo, M.E.; Platt, G.M.; Pearl, L.H.; Mittnacht, S. Cyclin-cyclin-dependent kinase regulatory response is linked to substrate recognition (2011), J. Biol. Chem., 286, 9713-9725.
[Traquandi 2010] Traquandi, G.; Ciomei, M.; Ballinari, D.; Casale, E.; Colombo, N.; Croci, V.; Fiorentini, F.; Isacchi, A.; Longo, A.; Mercurio, C.; Panzeri, A.; Pastori, W.; Pevarello, P.; Volpi, D.; Roussel, P.; Vulpetti, A.; Brasca, M.G. Identification of potent pyrazolo[4,3-h]quinazoline-3-carboxamides as multi-cyclin-dependent kinase inhibitors (2010), J. Med. Chem., 53, 2171-2187.
[Hisanaga 2010] Hisanaga, S.; Endo, R. Regulation and role of cyclin-dependent kinase activity in neuronal survival and death (2010), J. Neurochem., 115, 1309-1321.
[Rovnak 2012] Rovnak, J.; Brewster, C.D.; Quackenbush, S.L. Retroviral cyclin enhances cyclin-dependent kinase-8 activity (2012), J. Virol., 86, 5742-5751.
[Menoyo 2013] Menoyo, S.; Ricco, N.; Bru, S.; Hernandez-Ortega, S.; Escote, X.; Aldea, M.; Clotet, J. Phosphate-activated cyclin-dependent kinase stabilizes G1 cyclin to trigger cell cycle entry (2013), Mol. Cell. Biol., 33, 1273-1284.
[Hizli 2013] Hizli, A.A.; Chi, Y.; Swanger, J.; Carter, J.H.; Liao, Y.; Welcker, M.; Ryazanov, A.G.; Clurman, B.E. Phosphorylation of eukaryotic elongation factor 2 (eEF2) by cyclin A-cyclin-dependent kinase 2 regulates its inhibition by eEF2 kinase (2013), Mol. Cell. Biol., 33, 596-604.
[Ishikawa 2011] Ishikawa, M.; Murata, T.; Sato, Y.; Nishiyama, T.; Hiwatashi, Y.; Imai, A.; Kimura, M.; Sugimoto, N.; Akita, A.; Oguri, Y.; Friedman, W.E.; Hasebe, M.; Kubo, M. Physcomitrella cyclin-dependent kinase A links cell cycle reactivation to other cellular changes during reprogramming of leaf cells (2011), Plant Cell, 23, 2924-2938.
[Gaamouche 2010] Gaamouche, T.; Manes, C.L.; Kwiatkowska, D.; Berckmans, B.; Koumproglou, R.; Maes, S.; Beeckman, T.; Vernoux, T.; Doonan, J.H.; Traas, J.; Inze, D.; De Veylder, L. Cyclin-dependent kinase activity maintains the shoot apical meristem cells in an undifferentiated state (2010), Plant J., 64, 26-37.
[Abreu 2013] Abreu, C.M.; Kumar, R.; Hamilton, D.; Dawdy, A.W.; Creavin, K.; Eivers, S.; Finn, K.; Balsbaugh, J.L.; OConnor, R.; Kiely, P.A.; Shabanowitz, J.; Hunt, D.F.; Grenon, M.; Lowndes, N.F. Site-specific phosphorylation of the DNA damage response mediator rad9 by cyclin-dependent kinases regulates activation of checkpoint kinase 1 (2013), PLoS Genet., 9, e1003310.
[Wang 2012] Wang, H.; Xu, Y.; Fang, Z.; Chen, S.; Balk, S.P.; Yuan, X. Doxycycline regulated induction of AKT in murine prostate drives proliferation independently of p27 cyclin dependent kinase inhibitor downregulation (2012), PLoS ONE, 7, e41330.
[Liberal 2012] Liberal, V.; Martinsson-Ahlzen, H.S.; Liberal, J.; Spruck, C.H.; Widschwendter, M.; McGowan, C.H.; Reed, S.I. Cyclin-dependent kinase subunit (Cks) 1 or Cks2 overexpression overrides the DNA damage response barrier triggered by activated oncoproteins (2012), Proc. Natl. Acad. Sci. USA, 109, 2754-2759.
[Chen 2013] Chen, N.; Yang, H.; Niu, J.; Liu, S. Determination of kinetic parameters and structure-activity relationships of ginsenosides as inhibitors of cyclin-dependent kinase 5/p25 using ultra-pressure liquid chromatography with triple quadrupole tandem mass spectrometry (2013), Rapid Commun. Mass Spectrom., 27, 985-992.
[Huysman 2015] Huysman, M.J.; Tanaka, A.; Bowler, C.; Vyverman, W.; De Veylder, L. Functional characterization of the diatom cyclin-dependent kinase A2 as a mitotic regulator reveals plant-like properties in a non-green lineage (2015), BMC Plant Biol., 15, 86.
[Harashima 2016] Harashima, H.; Dissmeyer, N.; Hammann, P.; Nomura, Y.; Kramer, K.; Nakagami, H.; Schnittger, A. Modulation of plant growth in vivo and identification of kinase substrates using an analog-sensitive variant of cyclin-dependent kinase A;1 (2016), BMC Plant Biol., 16, 209.
[Albert 2014] Albert, T.K.; Rigault, C.; Eickhoff, J.; Baumgart, K.; Antrecht, C.; Klebl, B.; Mittler, G.; Meisterernst, M. Characterization of molecular and cellular functions of the cyclin-dependent kinase CDK9 using a novel specific inhibitor (2014), Br. J. Pharmacol., 171, 55-68.
[Yan 2016] Yan, G.X.; Zhang, J.; Shodhan, A.; Tian, M.; Miao, W. Cdk3, a conjugation-specific cyclin-dependent kinase, is essential for the initiation of meiosis in Tetrahymena thermophila (2016), Cell Cycle, 15, 2506-2514.
[Vymetalova 2016] Vymetalova, L.; Havlicek, L.; Sturc, A.; Skraskova, Z.; Jorda, R.; Pospisil, T.; Strnad, M.; Krystof, V. 5-Substituted 3-isopropyl-7-[4-(2-pyridyl)benzyl]amino-1(2)H-pyrazolo[4,3-d]pyrimidines with anti-proliferative activity as potent and selective inhibitors of cyclin-dependent kinases (2016), Eur. J. Med. Chem., 110, 291-301.
[Fujino 2013] Fujino, A.; Fukushima, K.; Kubota, T.; Kosugi, T.; Takimoto-Kamimura, M. Crystal structure of human cyclin-dependent kinase-2 complex with MK2 inhibitor TEI-I01800: insight into the selectivity (2013), J. Synchrotron Radiat., 20, 905-909.
[Petrone 2016] Petrone, A.; Adamo, M.E.; Cheng, C.; Kettenbach, A.N. Identification of candidate cyclin-dependent kinase 1 (Cdk1) substrates in mitosis by quantitative phosphoproteomics (2016), Mol. Cell. Proteomics, 15, 2448-2461.
[Monnerat 2013] Monnerat, S.; Almeida Costa, C.I.; Forkert, A.C.; Benz, C.; Hamilton, A.; Tetley, L.; Burchmore, R.; Novo, C.; Mottram, J.C.; Hammarton, T.C. Identification and functional characterisation of CRK12:CYC9, a novel cyclin-dependent kinase (CDK)-cyclin complex in Trypanosoma brucei (2013), PLoS ONE, 8, e67327.